Pathway figure: Proposed biosynthetic pathway for the Type I 11Z,13Z-16:Ald sex pheromone component produced by female Amyelois transitella
Paper: Biosynthesis of Unusual Moth Pheromone Components Involves Two Different Pathways in the Navel Orangeworm, Amyelois transitella. Hong-Lei Wang, et al. J Chem Ecol. 2010 May;36(5):535-547. PMC2866370, F6

Caption: Proposed biosynthetic pathway for the Type I 11Z,13Z-16:Ald sex pheromone component produced by female Amyelois transitella. “–2H” represents desaturation to form a double bond, “Red” indicates functional group reduction and “Oxi” indicates terminal oxidation
